Organism: Homo sapiens
Source: KEGG-PC, pathway

Members (22):
A8K2L2, ABO, B3GALT1, B3GALT2, B3GALT5, B3GNT3, B3GNT5, B4GALT1, B4GALT2, B4GALT3, B4GALT4, B4GAT1, FUT3, FUT4, FUT5, FUT7, FUT9, GCNT2, ST3GAL3, ST3GAL4, ST3GAL6, ST8SIA1

Category: Glycosphingolipid biosynthesis - lacto and neolacto series